A mathematical model

Component Y
  values: Y = 10
  d(Y)/dtime = k1 * C1 * P / (K + P) * C - (k2 * C2 * (1 - P / (K + P)) * Y + ky * Y)
Component X
  values: X = 500
  d(X)/dtime = k2 * C2 * (1 - P / (K + P)) * Y - k3 * X
Component P
  values: P = 10
  d(P)/dtime = {10 - k4 * P if time >= 0 and time < 6; -k4 * P if time >= 6 and time < 12; 10 - k4 * P if time >= 12 and time < 18; -k4 * P if time >= 18 and time < 24; 10 - k4 * P if time >= 24 and time < 30; -k4 * P if time >= 30 and time < 36; 10 - k4 * P if time >= 36 and time < 42; -k4 * P if time >= 42 and time < 48; 10 - k4 * P if time >= 48 and time < 54; -k4 * P if time >= 54 and time < 60; 10 - k4 * P if time >= 60 and time < 66; -k4 * P if time >= 66 and time < 72; 10 - k4 * P if time >= 72 and time < 78; -k4 * P if time >= 78 and time < 84; 10 - k4 * P if time >= 84 and time < 90; -k4 * P if time >= 90 and time < 96}
Component Z
  values: Z = 200
  d(Z)/dtime = k5 * C3 * IL6 / (K2 + IL6) - k6 * Z
Component IL6
  d(IL6)/dtime = 0.1 * X - 10 * IL6
Component model_parameters
  values: C = 50, k1 = 1, k2 = 1.3, k3 = 0.05, k4 = 0.9, k5 = 5, k6 = 0.02, ky = 0.01, K = 5, K2 = 2, C1 = 1, C2 = 1, C3 = 1

This is Parathyroid hormone temporal effects on bone formation and resorption (CellML model).

Publication: PMID 10824426

Pulsatile administration of the parathyroid hormone (PTH) has been shown to stimulate bone formation in both animals and humans, and the PTH signalling pathway is considered as a potential target for the development of new therapeutic treatments for post-menopausal osteoporosis. However, while pulsatile PTH exposure results in bone formation (deposition), paradoxically, it has been noted that continuous PTH administration causes net bone loss (resorption).
To date, the mechanisms underlying these two phenomena remain poorly understood, and in order to use PTH as a therapeutic treatment for osteoporosis it is essential that we improve our understanding of the dynamics of the PTH signalling pathway. To this end, Martin Kroll has developed a mathematical model which accounts for both net bone loss under conditions of continuous PTH administration, and also net bone formation with intermittent PTH administration. These two contrasting behaviours have been captured by describing the different effects of the hormone on the osteoblastic and osteoclastic populations of cells (as summarised in the figure below).
The complete original paper reference is cited below:
Parathyroid hormone temporal effects on bone formation and resorption, Martin H. Kroll, 2000, Bulletin of Mathematical Biology, 62, 163-187. PubMed ID: 10824426
It should be noted that in its current form, the CellML description of the this model is unable to perfectly capture the simulation results of the published model, this is due to the time delays which are difficult to describe in the CellML code.